Organism: Homo sapiens

Complexes listed under this subunit:
1. [this subunit] x4 [PDB; PDB:6tl5, PDB:5fl4, PDB:5fl6, PDB:6tl6, PDB:6rqq, PDB:6g9u, PDB:6g98, PDB:6qn5]

Subunit: CA9